A human disease entry

## Genes
* L1CAM (L1 cell adhesion molecule)

## Pathways
* Axon guidance (hsa04360)
* Cell adhesion molecule (CAM) interaction (hsa04514)
* IGSF CAM signaling (hsa04517)

## Networks
* IgSF CAM signaling (nt06546)

This disease is L1 syndrome.
KEGG disease H01034
Category: Congenital malformation

L1 syndrome comprises a wide variety of X-linked inherited neurodevelopmental disorders caused by mutations in the L1CAM gene, including X-linked hydrocephalus, MASA syndrome (mental retardation, aphasia, spastic paraplegia, adducted thumbs), X-linked complicated hereditary spastic paraplegia type 1, and X-linked partial agenesis of corpus callosum. L1CAM encodes for the L1 cell adhesion molecule (L1-CAM), a member of the immunoglobulin (Ig) superfamily of neural cell adhesion molecules that is expressed in the developing nervous system.

## Subgroups
* Hereditary spastic paraplegia
* X-linked hydrocephalus
* MASA syndrome
* X-linked partial agenesis of the corpus callosum

## Classification
* Human diseases in ICD-11 classification > 20 Developmental anomalies > Multiple developmental anomalies or syndromes > LD20  Syndromes with central nervous system anomalies as a major feature
* Pathway-based classification of diseases > Cellular processes > nt06546  IgSF CAM signaling

## Cross-references
* ICD-11: LD20.Y
* OMIM: 304100

## References
* Bertolin C et al. Novel mutations in the L1CAM gene support the complexity of L1 syndrome. J Neurol Sci 294:124-6 (2010) doi:10.1016/j.jns.2010.03.030
* Schrander-Stumpel C and Vos YJ. L1 Syndrome GeneReviews (1993)
* Weller S and Gartner J. Genetic and clinical aspects of X-linked hydrocephalus (L1 disease): Mutations in the L1CAM gene. Hum Mutat 18:1-12 (2001) doi:10.1002/humu.1144
